Causal activity model. Organism: Homo sapiens.

1. neuropeptide hormone activity, enabled by VIP [PMID 3456568]
   has part: type 1 vasoactive intestinal polypeptide receptor binding [PMID 36385145]
   input: VIPR1 [PMID 36385145]
   occurs in: extracellular region [PMID 36385145]
   part of: adenylate cyclase-activating G protein-coupled receptor signaling pathway [PMID 36385145]
   directly positively regulates (+) step 2 (VIPR1 vasoactive intestinal polypeptide receptor activity) [PMID 32296767]

2. vasoactive intestinal polypeptide receptor activity, enabled by VIPR1 [PMID 36385145]
   input: GNAS [PMID 36385145]
   occurs in: plasma membrane [PMID 8179610]
   part of: adenylate cyclase-activating G protein-coupled receptor signaling pathway [PMID 36385145]
   directly positively regulates (+) step 3 (GNAS G protein activity) [PMID 37963465]

3. G protein activity, enabled by GNAS [PMID 17110384]
   occurs in: cytoplasmic side of plasma membrane [PMID 12135370]
   part of: adenylate cyclase-activating G protein-coupled receptor signaling pathway [PMID 17110384]
   directly positively regulates (+) step 4 (ADCY6 adenylate cyclase activity) [PMID 17110384]

4. adenylate cyclase activity, enabled by ADCY6 [PMID 17916776, PMID 23842570]
   output: 3',5'-cyclic AMP [PMID 17916776, PMID 23842570]
   part of: adenylate cyclase-activating G protein-coupled receptor signaling pathway [PMID 17110384]

Gene products: ADCY6, GNAS, VIP, VIPR1

Model: Signaling by Vasoactive Intestinal Peptide/VIP mediated by VIPR1 receptor (Human)